Argininosuccinate lyase (gene ARGH, UniProt A7I3C8, HMDBP12541); also called ASAL, Arginosuccinase

Organism: Campylobacter hominis ATCC BAA-381
EC: 4.3.2.1
Domains: Lyase_1 (PF00206), ASL_C2 (PF14698)

Reactions:
reaction R01086 (experimental data)

Pathways:
Alanine, aspartate and glutamate metabolism (map00250); Arginine biosynthesis (map00220); Biosynthesis of amino acids (map01230); Biosynthesis of secondary metabolites (map01110); L-arginine biosynthesis

Associated metabolites:
Carbamoyl

Gene Ontology:
Biological process: arginine biosynthetic process via ornithine
Cellular component: cytoplasm
Molecular function: argininosuccinate lyase activity